RHEA:12749: gallate decarboxylase

Enzyme classification: EC 4.1.1.59, gallate decarboxylase
Equation: 3,4,5-trihydroxybenzoate + H(+) = 1,2,3-trihydroxybenzene + CO2
Left side:
- 3,4,5-trihydroxybenzoate [gallate]: CHEBI:16918; formula C7H5O5, charge -1; SMILES O=C([O-])c1cc(O)c(O)c(O)c1
- H(+) [hydron]: CHEBI:15378; formula H, charge 1; SMILES [H+]
Right side:
- 1,2,3-trihydroxybenzene [pyrogallol]: CHEBI:16164; formula C6H6O3, charge 0; SMILES Oc1cccc(O)c1O
- CO2 [carbon dioxide]: CHEBI:16526; formula CO2, charge 0; SMILES O=C=O
Reaction SMILES (left to right): O=C([O-])C1=CC(O)=C(O)C(O)=C1.[H+]>>OC1=CC=CC(O)=C1O.O=C=O
Status: approved, chemically balanced.
Gene Ontology function: GO:0018798 gallate decarboxylase activity
Cross-references: MetaCyc GALLATE-DECARBOXYLASE-RXN; KEGG R03247

Enzymes curated in Swiss-Prot (1 proteins, 1 organisms):
- Lactiplantibacillus plantarum (strain ATCC BAA-793 / NCIMB 8826 / WCFS1) (Lactobacillus plantarum): lpdC, Gallate decarboxylase (F9US27; experimental; PMID:23645198)

Literature: PMID:23645198, PMID:5309907, PMID:9835557
